Organism: Mus musculus

Receptors in cell-cell communication lists:
Cd8a (T-cell surface glycoprotein CD8 alpha chain): listed by CellChatDB v2; MHC-I signalling; cell-cell contact; KEGG: mmu04514
Cd8b1: listed by CellChatDB v2; MHC-I signalling; cell-cell contact; KEGG: mmu04514

Ligand: H2-M10.4